MFAP2: pathway-derived functional interactions
Reactome functional interaction network. Organism: Homo sapiens.

MFAP2 is acted on by [catalysis] LOX, LOXL1.
MFAP2 is functionally linked, without direction, to [same complex, shared input] EFEMP1, EFEMP2, ELN, FBLN1, FBLN2, FBLN5, MFAP3, MFAP4, NOTCH1, VTN.